Pathway figure: The proinflammatory role of HECTD2 in innate immunity and experimental lung injury
Paper: The proinflammatory role of HECTD2 in innate immunity and experimental lung injury. Tiffany A. Coon, et al. Sci Transl Med. ;7(295):295ra109-295ra109. PMC4706383, F8
Text mining of the figure suggests these Homo sapiens genes: TNF, TLR4, GSK3B, PIAS1
Text mining of the figure suggests these Mus musculus genes: Tnf, Gsk3b, Pias1

Caption: Specifically, during microbial infection, HECTD2 (R397) targets PIAS1 for its ubiquitination at K30; this process is facilitated by GSK3β phosphorylation of PIAS1 at S17. In this pathway, WT HECTD2 potently activates cytokine-driven inflammation, whereas we identified a naturally occurring, mislocalized, hypofunctional variant of HECTD2 (A19P) that lowers the amount of cytokine secretion. A small-molecule HECTD2 inhibitor, BC-1382, decreased inflammation in an animal model of ARDS by antagonizing the actions of HECTD2 on PIAS1, allowing PIAS1 to continue to suppress cytokine signaling.
